2-nitrobenzoate nitroreductase
KEGG ortholog K15055
Symbol: nbaA
EC: 1.7.1.-

Reactions catalysed
  o-Nitrobenzoate + 2 NADPH + 2 H+ <=> o-Hydroxylaminobenzoate + 2 NADP+ + H2O (R07727)

Pathways
  Aminobenzoate degradation (map00627)
  Microbial metabolism in diverse environments (map01120)
